Relations of Homo sapiens YWHAB in HumanCyc, through Pathway Commons
The pairs below are inferred automatically from reactions and complexes. Any citations are for those, not for the pair itself.

YWHAB catalyses a step that follows the step catalysed by OGA [PMID 11788610].